Regulator: TFAP2C (transcription factor AP-2 gamma)
Species: Homo sapiens
Database: CollecTRI2
Regulator class: DNA-binding transcription factor
Content: signed links from curated resources and from text mining of abstracts (ExTRI2); counts in brackets are statements of an increase or a decrease

Activated targets (47):
- AKT1 (AKT serine/threonine kinase 1): ExTRI2; PMID 26811378, 24045439
- ASCL2 (achaete-scute family bHLH transcription factor 2): ExTRI2; PMID 26811378
- CA12 (carbonic anhydrase 12): ExTRI2; PMID 31636386
- CDH1 (cadherin 1): ExTRI2; PMID 32587258, 31636386
- CDX2 (caudal type homeobox 2): ExTRI2 (4 up, 0 down); PMID 25858457, 20404091, 25238758
- CEBPA (CCAAT enhancer binding protein alpha): GEREDB, NTNU Curated; PMID 18358466
- CGB5 (chorionic gonadotropin subunit beta 5): ExTRI2; PMID 11669459, 26503785
- CRABP2 (cellular retinoic acid binding protein 2): ExTRI2, TRRUST, SIGNOR, GEREDB, DoRothEA_A (7 up, 0 down); PMID 17187826, 8660922
- CSTA (cystatin A): ExTRI2, HTRI, TRRUST, TFactS, GEREDB, NTNU Curated, DoRothEA_A (5 up, 0 down); PMID 11095974
- E2F3 (E2F transcription factor 3): ExTRI2; PMID 30771618
- ECM1 (extracellular matrix protein 1): ExTRI2, TRRUST, SIGNOR, DoRothEA_A (6 up, 0 down); PMID 17187826, 24023917
- EGFR (epidermal growth factor receptor): ExTRI2 (3 up, 1 down); PMID 36230734, 26832794, 25772240, 31636386, 12192491
- ELF5 (E74 like ETS transcription factor 5): ExTRI2; PMID 20404091
- ERBB2 (erb-b2 receptor tyrosine kinase 2): ExTRI2, TRRUST, GEREDB, NTNU Curated, DoRothEA_A (11 up, 0 down); PMID 10645007, 19906305, 11485026, 18218085, 20629094, 19671168, 22964634, 29035388 and 6 more
- ERBB3 (erb-b2 receptor tyrosine kinase 3): ExTRI2, GOA, GEREDB (3 up, 0 down); PMID 11278550, 11859873
- EREG (epiregulin): ExTRI2; PMID 28270739, 33269540
- ESR1 (estrogen receptor 1): ExTRI2, TRRUST, TFactS, NTNU Curated, DoRothEA_A (11 up, 5 down); PMID 11278455, 19458056, 20629094, 24045439, 9113991, 27527851, 22964634, 17875680 and 10 more
- FAT1 (FAT atypical cadherin 1): ExTRI2 (3 up, 0 down); PMID 35524544
- GPX1 (glutathione peroxidase 1): ExTRI2, TRRUST (4 up, 0 down); PMID 22964634, 32423796
- GPX4 (glutathione peroxidase 4): ExTRI2; PMID 31056284
- HSD3B1 (hydroxy-delta-5-steroid dehydrogenase, 3 beta- and steroid delta-isomerase 1): ExTRI2 (4 up, 0 down); PMID 11773066, 15131259
- KLF10 (KLF transcription factor 10): ExTRI2; PMID 36723462
- KRT14 (keratin 14): ExTRI2, NTNU Curated (4 up, 0 down); PMID 12192491, 16324689, 18353300
- LGALS1 (galectin 1): ExTRI2; PMID 11669459
- LINC00922 (long independently transcribed non-coding RNA 922): ExTRI2; PMID 32563982
- MALAT1 (metastasis associated lung adenocarcinoma transcript 1): ExTRI2; PMID 30771618
- MAPK1 (mitogen-activated protein kinase 1): ExTRI2 (2 up, 0 down); PMID 24045439, 25772240
- METTL13 (methyltransferase 13, eEF1A N-terminus and K55): ExTRI2; PMID 30778199
- MIR183 (microRNA 183): ExTRI2; PMID 27593936
- PARD6B (par-6 family cell polarity regulator beta): ExTRI2; PMID 25858457
- PCAT1 (prostate cancer associated transcript 1): ExTRI2 (3 up, 0 down); PMID 35402284
- PLK1 (polo like kinase 1): ExTRI2; PMID 36476988
- POU5F1 (POU class 5 homeobox 1): ExTRI2 (4 up, 4 down); PMID 23741512, 30590035, 35411086, 29695788, 25562461
- RET (ret proto-oncogene): ExTRI2, TRRUST, NTNU Curated, DoRothEA_A; PMID 22878616, 20629094, 24045439, 26832794, 33269540, 31636386
- ROCK1 (Rho associated coiled-coil containing protein kinase 1): ExTRI2 (2 up, 0 down); PMID 29439714, 25858457
- ROCK2 (Rho associated coiled-coil containing protein kinase 2): ExTRI2 (2 up, 0 down); PMID 29439714, 25858457
- SLC38A4 (solute carrier family 38 member 4): ExTRI2; PMID 26811378
- SNAI1 (snail family transcriptional repressor 1): ExTRI2 (3 up, 1 down); PMID 33128099, 35482176
- SNAI2 (snail family transcriptional repressor 2): ExTRI2; PMID 36476988
- SOX9 (SRY-box transcription factor 9): ExTRI2; PMID 21779369
- SULT1E1 (sulfotransferase family 1E member 1): ExTRI2, TRRUST, SIGNOR, DoRothEA_A (5 up, 0 down); PMID 17187826
- TEAD4 (TEA domain transcription factor 4): ExTRI2; PMID 37169570
- TFAP2A (transcription factor AP-2 alpha): ExTRI2; PMID 11095974
- TGFBR1 (transforming growth factor beta receptor 1): ExTRI2 (4 up, 0 down); PMID 27885255
- TP63 (tumor protein p63): ExTRI2 (2 up, 0 down); PMID 18353300, 21363924
- TRIM29 (tripartite motif containing 29): ExTRI2; PMID 34922544
- ZEB1 (zinc finger E-box binding homeobox 1): ExTRI2; PMID 30771618

Repressed targets (25):
- CCND1 (cyclin D1): ExTRI2 (1 up, 2 down); PMID 16867219, 36476988, 27593936
- CD44 (CD44 molecule (IN blood group)): ExTRI2 (0 up, 3 down); PMID 23764310
- CDKN1A (cyclin dependent kinase inhibitor 1A): ExTRI2, TRRUST, NTNU Curated, DoRothEA_A (2 up, 14 down); PMID 22371483, 21084835, 16867219, 23967156, 26811378, 19798054, 23136388, 31619506
- CTSD (cathepsin D): ExTRI2; PMID 27527851
- DNMT3L (DNA methyltransferase 3 like): ExTRI2; PMID 26740066, 23967156
- DPPA3 (developmental pluripotency associated 3): ExTRI2; PMID 19776388
- EBAG9 (estrogen receptor binding site associated antigen 9): ExTRI2; PMID 27527851
- FHIT (fragile histidine triad diadenosine triphosphatase): ExTRI2; PMID 19130459
- FUT8 (fucosyltransferase 8): ExTRI2 (2 up, 1 down); PMID 34036684
- GADD45B (growth arrest and DNA damage inducible beta): ExTRI2 (0 up, 3 down); PMID 31296259
- H19 (H19 imprinted maternally expressed transcript): ExTRI2; PMID 26811378
- HAND1 (heart and neural crest derivatives expressed 1): ExTRI2; PMID 19776388
- HOXA1 (homeobox A1): ExTRI2 (0 up, 2 down); PMID 19776388
- HOXB1 (homeobox B1): ExTRI2 (0 up, 2 down); PMID 19776388
- LINC00511 (long independently transcribed non-coding RNA 511): ExTRI2 (1 up, 2 down); PMID 31542614
- MIR23A (microRNA 23a): ExTRI2; PMID 37191968
- MLIP (muscular LMNA interacting protein): ExTRI2 (0 up, 2 down); PMID 22371483
- MMP2 (matrix metallopeptidase 2): ExTRI2, TRRUST, DoRothEA_A; PMID 19853299, 33718178
- MYOD1 (myogenic differentiation 1): ExTRI2; PMID 19776388
- NANOG (Nanog homeobox): ExTRI2 (1 up, 1 down); PMID 20404091, 35411086
- PARD6A (par-6 family cell polarity regulator alpha): ExTRI2; PMID 29992488
- PMAIP1 (phorbol-12-myristate-13-acetate-induced protein 1): ExTRI2 (0 up, 3 down); PMID 31296259
- PRDM1 (PR/SET domain 1): ExTRI2 (1 up, 2 down); PMID 19776388, 28985527, 35411086, 31875561
- SOD2 (superoxide dismutase 2): ExTRI2, GOA (0 up, 2 down); PMID 11278550
- TFF1 (trefoil factor 1): ExTRI2, GEREDB, DoRothEA_A; PMID 17875680, 27527851

Targets with no sign in the literature, given a positive sign by the database's default rules (50):
- ADA (adenosine deaminase): ExTRI2, NTNU Curated; PMID 11940672, 9765260
- ADAR (adenosine deaminase RNA specific): TFactS
- CDH2 (cadherin 2): ExTRI2; PMID 19671168
- CDH5 (cadherin 5): ExTRI2; PMID 31619506
- CDK6 (cyclin dependent kinase 6): ExTRI2; PMID 23967156
- CEBPB (CCAAT enhancer binding protein beta): ExTRI2; PMID 33382976
- CGA (glycoprotein hormones, alpha polypeptide): NTNU Curated; PMID 10648798
- CXCL1 (C-X-C motif chemokine ligand 1): NTNU Curated; PMID 21134476
- DMRT1 (doublesex and mab-3 related transcription factor 1): ExTRI2; PMID 23967156, 21564135
- DNMT3B (DNA methyltransferase 3 beta): ExTRI2; PMID 23967156, 21564135
- DSP (desmoplakin): ExTRI2; PMID 31636386
- DUSP6 (dual specificity phosphatase 6): ExTRI2; PMID 26811378
- EOMES (eomesodermin): ExTRI2; PMID 19749747
- FBP1 (fructose-bisphosphatase 1): ExTRI2; PMID 31636386
- FGF4 (fibroblast growth factor 4): ExTRI2; PMID 23967156
- FLG (filaggrin): ExTRI2; PMID 18353300
- FOXA1 (forkhead box A1): ExTRI2, IntAct, DoRothEA_A; PMID 24835590, 20629094, 26160249, 31636386
- FOXC1 (forkhead box C1): IntAct, DoRothEA_A; PMID 25303530
- FOXM1 (forkhead box M1): ExTRI2; PMID 17875680
- FREM2 (FRAS1 related extracellular matrix 2): ExTRI2, IntAct, DoRothEA_A; PMID 24835590, 20629094
- GATA3 (GATA binding protein 3): ExTRI2; PMID 26160249, 31636386
- GPER1 (G protein-coupled estrogen receptor 1): ExTRI2, GEREDB, NTNU Curated; PMID 17875680
- GREB1 (growth regulating estrogen receptor binding 1): ExTRI2, IntAct, NTNU Curated, DoRothEA_A; PMID 25303530, 20629094
- HPSE (heparanase): ExTRI2; PMID 19671168
- IGSF11 (immunoglobulin superfamily member 11): ExTRI2; PMID 19671168
- IL4R (interleukin 4 receptor): ExTRI2; PMID 34922544
- IVL (involucrin): ExTRI2, NTNU Curated; PMID 12192491
- KIT (KIT proto-oncogene, receptor tyrosine kinase): ExTRI2; PMID 23967156
- KLF4 (KLF transcription factor 4): ExTRI2; PMID 23967156
- KRT7 (keratin 7): ExTRI2; PMID 31636386
- KRT8 (keratin 8): ExTRI2; PMID 31636386
- LYPD1 (LY6/PLAUR domain containing 1): ExTRI2; PMID 18353300
- MUC1 (mucin 1, cell surface associated): ExTRI2; PMID 31636386
- MYB (MYB proto-oncogene, transcription factor): ExTRI2, GEREDB; PMID 17875680, 31636386
- MYC (MYC proto-oncogene, bHLH transcription factor): ExTRI2, DoRothEA_A; PMID 20629094
- NANOS3 (nanos C2HC-type zinc finger 3): ExTRI2; PMID 21564135, 23967156
- NEUROD4 (neuronal differentiation 4): ExTRI2; PMID 19749747
- NFKBIA (NFKB inhibitor alpha): ExTRI2; PMID 33382976
- PLAUR (plasminogen activator, urokinase receptor): TFactS
- PRL (prolactin): ExTRI2; PMID 16794002
- RERG (RAS like estrogen regulated growth inhibitor): ExTRI2, GEREDB; PMID 17875680
- RND3 (Rho family GTPase 3): ExTRI2; PMID 31659294
- RPTN (repetin): ExTRI2; PMID 18353300
- RSPO1 (R-spondin 1): ExTRI2; PMID 33382976
- SFRP1 (secreted frizzled related protein 1): ExTRI2; PMID 23967156
- SFRP5 (secreted frizzled related protein 5): ExTRI2; PMID 37191968
- SMAD7 (SMAD family member 7): ExTRI2; PMID 36739479
- SOX17 (SRY-box transcription factor 17): ExTRI2; PMID 31875561
- TAS2R64P (taste 2 receptor member 64, pseudogene): ExTRI2; PMID 17875680
- WWOX (WW domain containing oxidoreductase): ExTRI2; PMID 20629094
